TNF
Type: protein
Organism: Homo sapiens
Identifier: P01375
Protein name: Tumor necrosis factor

Curated causal relations that act on it:
- A9/b1 integrin (complex: ITGB1, ITGA9) increases the expression of TNF (indirect).
  Evidence (PMID 24241034; Homo sapiens): Importantly, autocrine and paracrine interactions of alpha9beta1 integrin and tenascin-C induced the expression of MMPs and IL-6 in synovial fibroblasts, as well as TNF-alpha± and IL-1beta in synovial macrophages.
- Degranulation (phenotype) up-regulates the quantity of TNF (indirect).
  Evidence (PMID 24232182; Homo sapiens, mast cell): Particularly, damage-activated mast cells almost instantly begin to secrete TNFa, histamine and tryptase and then initiate the de novo synthesis of other cytokines, such as interleukin (IL)6
- FCGR3A (Low affinity immunoglobulin gamma Fc region receptor III-A) increases the expression of TNF (indirect).
  Evidence (PMID 10728755; Homo sapiens, macrophage): This study suggests a dominant role for FcgammaRIIIA in the induction of both TNFalpha and IL-1alpha production by human macrophages in rheumatoid arthritis following receptor ligation by small immune complexes. The signaling of TNFalpha production may require the ligation of either 3 FcgammaRIIIA receptors or only 2 FcgammaRIIIA receptors, where one interaction must involve binding via an Fc domain.
- M1_polarization (phenotype) up-regulates TNF (indirect).
  Evidence (PMID 32454942; Homo sapiens, macrophage): Macrophages and microglia show a high plasticity and have been arbitrarily classified into "M1" (proinflammatory) and "M2" (prorepair, anti-inflammatory) phenotypes depending on their activation state, although it is now widely accepted that this classification is hugely oversimplified, particularly for microglia, and only partially reflects the real situation. According to the M1/M2 model, M1 polarized cells are characterized by the release of proinflammatory mediators, such as TNF, IL-1β, and IFNγ
- S (Spike glycoprotein, Severe acute respiratory syndrome-related coronavirus) up-regulates the quantity of TNF (indirect).
  Evidence (PMID 17412287; Homo sapiens, macrophage): The ability of S-protein to induce TNF-a
- STAG2 (Cohesin subunit SA-2) up-regulates TNF (indirect).
  Evidence (PMID 14660624; Homo sapiens): Stag2 is able to enhance the activity of the tumor necrosis factor alpha, the cd69, and the human immunodeficiency virus long terminal repeat promoters in a nf-kappab-dependent manner.
- TLR8 (Toll-like receptor 8) up-regulates the quantity of TNF (indirect).
  Evidence (PMID 15661881; Homo sapiens, myeloid dendritic cell, monocyte-derived dendritic cell): TLR8 functions in monocytes and myeloid DC and is involved in the production of proinflammatory cytokines such as TNF-α.
- UVB radiation (stimulus) up-regulates TNF (indirect).
  Evidence (PMID 19005488; Homo sapiens): UVB and proinflammatory cytokines synergistically activate TNF-alpha production in keratinocytes through enhanced gene transcription. UVB and IL-1alpha treatment synergistically enhanced TNF-alpha secretion and mRNA levels in human keratinocytes, similar to the findings reported previously in human fibroblasts.
- ADAM17 (Disintegrin and metalloproteinase domain-containing protein 17) up-regulates the quantity of TNF by cleavage.
  Evidence (PMID 9034190; Homo sapiens, T-lymphocyte): We have now purified and cloned a metalloproteinase that specifically cleaves precursor TNF-alpha. [...]This enzyme (called the tnf-alpha-converting enzyme, or tace) is a new member of the family of mammalian adamalysins (or adams), for which no physiological catalytic function has previously been identified.
- SIRT6 (NAD-dependent protein deacylase sirtuin-6) up-regulates TNF by deacetylation at Lys19 (LAEEALPkKTGGPQG), Lys20 (AEEALPKkTGGPQGS).
  Evidence (PMID 23552949; Homo sapiens): Sirt6 regulates tnf-alfa secretion through hydrolysis of long-chain fatty acyl lysine
- HNRNPU (Heterogeneous nuclear ribonucleoprotein U) stabilizes TNF by post transcriptional regulation.
  Evidence (PMID 17174306): In the present study, we show that hnRNP-U specifically enhances the expression of tumor necrosis factor alpha mRNA by increasing its stability, possibly through binding to the 3' untranslated region. We also show that hnRNP-U enhances the expression of several other genes as well, including GADD45A, HEXIM1, HOXA2, IER3, NHLH2, and ZFY, by binding to and stabilizing these mRNAs.
- ANXA1 (Annexin A1) increases the expression of TNF by transcriptional regulation (indirect).
  Evidence (PMID 27426034; Mus musculus): Our study demonstrates that ANXA1 can be phosphorylated by PKC and is subsequently translocated to the nucleus of BV-2 microglial cells after OGD/R, resulting in the induction of pro-inflammatory cytokines. we set out to examine the relationship between the different subcellular distributions of ANXA1 and the upregulation of inflammatory cytokines. When BV-2 microglial cells were transfected with ANXA1-S27A constructs following by OGD/R treatment, the pro-inflammatory cytokines, IL-1β, IL-6, and TNF-α, were found to be expressed at lower levels than those of control groups
- HBA1 (Hemoglobin subunit alpha) increases the expression of TNF by transcriptional regulation (indirect).
  Evidence (PMID 11901318; Homo sapiens, monocyte; Regulation of expression): Free hemoglobin enhances tumor necrosis factor-alpha production in isolated human monocytes.
- HBB (Hemoglobin subunit beta) increases the expression of TNF by transcriptional regulation (indirect).
  Evidence (PMID 11901318; Homo sapiens, monocyte; Regulation of expression): Free hemoglobin enhances tumor necrosis factor-alpha production in isolated human monocytes.
- IL1A (Interleukin-1 alpha) increases the expression of TNF by transcriptional regulation (indirect).
  Evidence (PMID 19005488; Homo sapiens, keratinocyte): UVB and proinflammatory cytokines synergistically activate TNF-alpha production in keratinocytes through enhanced gene transcription. UVB and IL-1alpha treatment synergistically enhanced TNF-alpha secretion and mRNA levels in human keratinocytes, similar to the findings reported previously in human fibroblasts.
- IRF5 (Interferon regulatory factor 5) increases the expression of TNF by transcriptional regulation (indirect).
  Evidence (PMID 21240265; Homo sapiens): Among the genes with differences in expression in the M1 and M2 subsets are those regulated by IRF5, including IL12A, IL12B, IL23A, IL1B, TNF, CCL3(encoding MIP-1α), RANTES, CD1A, CD40, CD86 and CCR7
- NfKb-p65/p50 (complex: NFKB1, RELA) increases the expression of TNF by transcriptional regulation (indirect).
  Evidence (PMID 20219869; Homo sapiens, skeletal muscle): Once in the nucleus, NF-kB can induce the transcription of iNOS, TNF-alpha, and IL-1, which may then promote further NF-kB activation, as well as elevate the expression of other inflammatory mediators such as CCL2 and IL-6.
- RBM10 (RNA-binding protein 10) increases the expression of TNF by transcriptional regulation (indirect).
  Evidence (PMID 30403180; Homo sapiens): These data indicated that RBM10 overexpression induced osteosarcoma cell apoptosis via promoting the production of TNF-α that appear to act as an autocrine factor regulating osteosarcoma programmed cell death.
- Phagocytosis (phenotype) down-regulates the quantity of TNF (indirect).
  Evidence (PMID 22933625; macrophage): Furthermore, phagocytosis of apoptotic neutrophils by M1 macrophages increased production of the Th2 cytokine TGFβ by the macrophages, while reducing expression of the Th1 cytokines IL-1β and TNF-α, reflecting a shift toward an M2 phenotype
- chloroquine (chemical) down-regulates the quantity of TNF (indirect).
  Evidence (PMID 32283152; Homo sapiens): Chloroquine inhibits the production and release of TNF and IL-6, which indicates that chloroquine may suppress the cytokine storm in patients infected with COVID-19.
- Adalimumab (Imraldi) (antibody) down-regulates the activity of TNF by binding.
  Evidence (PMID 33125196; Homo sapiens): Adalimumab is a recombinant human immunoglobulin monoclonal antibody that specifically binds to tumor necrosis factor α (TNF-α)
- Certolizumab (Cimzia) (antibody) down-regulates the activity of TNF by binding.
  Evidence (PMID 32207094; Homo sapiens): Certolizumab pegol (Cimzia®) is a PEGylated, Fab'-only, recombinant humanized antibody against TNF-α.
- Golimumab (Simponi) (antibody) down-regulates the activity of TNF by binding.
  Evidence (PMID 33369527; Homo sapiens): Golimumab is a transgenic anti-TNF monoclonal antibody that acts primarily by targeting and neutralizing TNF, thus preventing inflammation.
- Infliximab (Remicade) (antibody) down-regulates the activity of TNF by binding.
  Evidence (PMID 26092578; Homo sapiens): Infliximab [IFX] is a monoclonal antibody designed to intercept and neutralise tumour necrosis factor alpha [TNFα], a key inflammatory cytokine
- etanercept (chemical) down-regulates the activity of TNF by binding.
  Evidence (PMID 25455504; Homo sapiens): Etanercept is a recombinant human TNF receptor p75Fc fusion protein that binds with high affinity to the soluble and transmembrane forms of TNF, thereby acting as a decoy receptor for TNF and, prevents TNF-mediated inflammatory cellular responses by competitive inhibition
- doramapimod (chemical) down-regulates TNF by chemical inhibition.
  Evidence (Other; Homo sapiens; Selleck)
- FUBP1 (Far upstream element-binding protein 1) represses the expression of TNF by transcriptional regulation (indirect).
  Evidence (PMID 19637194; Homo sapiens): FBP1 down-regulates cell cycle inhibitors and proapoptotic genes. Interestingly, we also observed the up-regulation of proapoptotic genes following FBP1 knockdown in Hep3B cells. In addition, mRNA levels of the death ligands tumor necrosis factor (TNF) α and tumor necrosis factor–related apoptosis-inducing ligand (TRAIL) were significantly increased.
- KLF4 (Krueppel-like factor 4) represses the expression of TNF by transcriptional regulation (indirect).
  Evidence (PMID 22378047; Homo sapiens, macrophage): KLF4 cooperates with Stat6 to induce M2 genes (Arg-1, Mrc1, Fizz1, PPARγ) and inhibit M1 genes (TNFa, Cox-2, CCL5, iNOS) via sequestration of coactivators required for NF-κB activation.
- MC1R (Melanocyte-stimulating hormone receptor) represses the expression of TNF by transcriptional regulation (indirect).
  Evidence (PMID 19656324; Homo sapiens, HaCaT cell): Constitutive expression of MC1R in HaCaT keratinocytes inhibits basal and UVB-induced TNF-alpha production. the constitutive activity of MC1R results in elevated intracellular cAMP level, reduced NF-kappaB activity and decreased TNF-alpha transcription
- MFGE8 (Lactadherin) represses the expression of TNF by transcriptional regulation (indirect).
  Evidence (PMID 22114683; Mus musculus): Our study demonstrated the direct anti-inflammatory role of MFG-E8 in terms of attenuating TNF-α production in mouse peritoneal macrophages and RAW264.7 cells treated with LPS